Type: small molecule
Organism: Homo sapiens

Targets:
[this small molecule] up-regulates the quantity of AminoAcids (stimulus). PMID 29259120
[this small molecule] up-regulates the activity of Glutaminolysis (phenotype) (indirect). PMID 22749528
[this small molecule] up-regulates the activity of mTORC1 (complex) (indirect). PMID 22749528, PMID 27126896
[this small molecule] up-regulates the quantity of Gln-tRNA(Gln) (small molecule) as its precursor. PMID 28271488

Regulator: glutamine
Identifier: CHEBI:28300